Enzyme: Rv1364c
Organism: Mycobacterium tuberculosis
Source: iPTMnet
Note: the organism is that of the substrates

Substrates (phosphorylation sites) (1):
- Rv1364c (sigma factor regulatory protein): S600 (UniProt); PMID 30642988
